Text mining of the figure suggests these Homo sapiens genes: LARGE1, APOA5, LPL, LCP1, GPIHBP1, HSPG2, SDC2, SEMA6A, SREBF1

Caption: (A-C) ApoA-V is required for the clearance of large TRL particles. By biding both TRLs and GPIHBP1/HSPG that tethers LPL, apoA-V facilitates the interaction between TRLs and LPL and stimulates LPL-mediated TRL-TG clearance. Under a normal non-stressed situation, TRL particles are scarce, resulting in only moderate increases in plasma TGs in apoA-V deficiency (A). Under metabolic stresses that increase the production of TRLs (B, C), these particles accumulate in the absence of apoA-V. SREBP-1c is essential for the accumulation of large VLDLs (B), but not CMs (C), via its essential role in the production of large VLDL particles. LPL, lipoprotein lipase; GPIHBP1, glycosylphosphatidylinositol-anchored high-density lipoprotein-binding protein 1; HSPG, heparan sulfate proteoglycan.
Paper: Critical role of SREBP-1c large-VLDL pathway in environment-induced hypertriglyceridemia of apoA-V deficiency. Mikio Takanashi, et al. Arterioscler Thromb Vasc Biol. ;39(3):373-386. PMC6399473, F6
Pathway figure: Pivotal role of the SREBP-1c large-VLDL pathway in environment-induced HTG
